Pathway figure: Model illustrating the regulation of dopamine signaling by  Cdk5/phospho-Thr-75 DARPP-32 and regulation of the  Cdk5/phospho-Thr-75 DARPP-32 pathway by dopamine
Paper: Amplification of dopaminergic signaling by a positive  feedback loop. Akinori Nishi, et al. Proc Natl Acad Sci U S A. 2000 Nov 7;97(23):12840-12845. PMC18851, F6
Possible Homo sapiens genes, matched automatically to the figure's text: PRKACA, CDK5, PRKAR1A, PRKAR2A, PRKAR2B, PRKAR1B, PRKACB, PRKACG

Caption: Model illustrating the regulation of dopamine signaling by Cdk5/phospho-Thr-75 DARPP-32 and regulation of the Cdk5/phospho-Thr-75 DARPP-32 pathway by dopamine. The Cdk5 signaling and PKA signaling pathways, through a positive feedback loop, are mutually antagonistic. (Left) Under basal conditions, phosphorylation of DARPP-32 at Thr-75 by Cdk5 causes, successively, inhibition of PKA, inactivation of PP-2A, and decreased dephosphorylation of phospho-Thr-75 DARPP-32. Inhibition of PKA also results in decreased phosphorylation of DARPP-32-Thr-34 and, therefore, in activation of PP-1. Inhibition of PKA and activation of PP-1 synergistically reduce the phosphorylation of various substrates. (Right) Dopamine, by sequentially activating dopamine D1 receptors, PKA and PP-2A, reduces the level of phospho-Thr-75 DARPP-32. Dephosphorylation of DARPP-32 at Thr-75 by PP-2A removes the inhibition of PKA. Activation of PKA also results in increased phosphorylation of DARPP-32-Thr-34 and in inhibition of PP-1. Activation of PKA and inhibition of PP-1 synergistically increase the phosphorylation of various substrates.
